# Methanesulfonate derivative
KEGG drug group DG01721

Class
Antineoplastic
DG01677  Alkylating agent

Members
D00248  Busulfan (JP18/USP/INN)  <JP/US>
D07253  Treosulfan (JAN/USAN/INN)  <US>
D07071  Mannosulfan (INN)
D01497  Improsulfan tosilate (JAN)
D05487  Piposulfan (USAN/INN)
